Olfr1107 (MGI:MGI:3030941)
Organism: Mus musculus
Type: Gene Ontology causal activity model

Annotated activities:
- Or5aq1b acts causally upstream of or within G protein-coupled receptor signaling pathway [PMID 14611657]
- Or5aq1b acts causally upstream of or within sensory perception of smell [PMID 14611657]
- Or5aq1b has olfactory receptor activity [PMID 14611657]
Other statements:
- Or5aq1b (located in membrane) [PMID 14611657]